Galectin-9 bridges human B cells to vascular endothelium while programming regulatory pathways.
Galectin-9 bridges human B cells to vascular endothelium while programming regulatory pathways. Asmi Chakraborty, et al. J Autoimmun. ;117:102575-102575. PMC7856191, F8

Gal-9-dependent B cell adhesion and regulation in the periphery. Human circulating B cells, LN-resident naïve B cells and LN ECs express an abundance of Gal-9, which bind cell surface carbohydrate ligands (a). Gal-9 can bind cell surface ligands on intravascular circulating B cells and LN-resident naive B cells in the extracellular matrix (ECM) to help bridge B cells to ECs (b). Gal-9 binding to naïve B cells not only dampens BCR activation via CD45-Lyn-CD22-SHP-1 pathway (), but also globally elevates cell survival and immunoregulatory genes, while suppressing cell activation and mobility genes (c). Among several immunoregulators induced by Gal-9, SLAMF7 is upregulated while pro-activation signaling SLAMF7-adapter, EAT-2, is lowered, which confers inhibitory pathways. (Adapted from cartoon model in Ref. ()).

Possible Homo sapiens genes, matched automatically to the figure's text: SHE, BCR, C2, SLAMF7, CD22
Possible Mus musculus genes, matched automatically to the figure's text: She, Bcr, C2, Slamf7, Cd22
